Organism: Homo sapiens
Source: Exocarta, tissue

Members (5):
- FASN, FLOT1, GPC1, NT5E, SDCBP

Category: Retinal endothelial cells